MNXR135226: 17alpha-Hydroxyprogesterone,hydrogen-donor:oxygen oxidoreductase (21-hydroxylating)

Reaction: AH2 + 17alpha-hydroxyprogesterone + O2 = A + 11-deoxycortisol + H2O
Not balanced or not checked.
Compounds:
- AH2 (MNXM1102421; seedM:cpd11610)
- 17alpha-hydroxyprogesterone (MNXM730450; chebi:17252), C21H30O3, charge 0, SMILES CC(=O)[C@@]1(O)CC[C@H]2[C@@H]3CCC4=CC(=O)CC[C@]4(C)[C@H]3CC[C@@]21C
- O2 (MNXM735438; chebi:15379), O2, charge 0, SMILES O=O
- A (MNXM35; chebi:13193), H4*, charge 0, SMILES [H][*]([H])([H])[H]
- 11-deoxycortisol (MNXM728289; chebi:28324), C21H30O4, charge 0, SMILES C[C@]12CCC(=O)C=C1CC[C@@H]1[C@@H]2CC[C@@]2(C)[C@H]1CC[C@]2(O)C(=O)CO
- H2O (WATER; mnx:WATER), H2O, charge 0, SMILES [H]O[H]
EC numbers: 1.14.99.10 (Transferred entry: 1.14.14.16)

The same reaction in each source database:
- ModelSEED rxn06361 (17alpha-Hydroxyprogesterone,hydrogen-donor:oxygen oxidoreductase (21-hydroxylating); (21-hydroxylating); 17alpha-Hydroxyprogesterone,hydrogen-donor:oxygen oxidoreductase; R03326): O2 + 17alpha-Hydroxyprogesterone + AH2 = H2O + Cortodoxone + A
